hsa-miR-1250-3p
Mus musculus, miRTarBase

Content: experimentally tested microRNA to target interactions; genes are those of the organism named

Weak evidence from HITS-CLIP聽, PMID 24038734 (1):
Thbs1
